benzo(a)pyrene-7,8-dione
Rattus norvegicus, Comparative Toxicogenomics Database, MeSH C076588

Interactions in context:
- [AKR1C14 protein co-treated with NADP co-treated with quinone] results in increased reduction of and affects the activity of benzo(a)pyrene-7,8-dione (PMID 21910479)
- [AKR1C14 protein co-treated with NADP] results in increased metabolism of and affects the activity of benzo(a)pyrene-7,8-dione (PMID 21910479)
- [[AKR1C14 protein co-treated with NADP] results in increased metabolism of and affects the activity of benzo(a)pyrene-7,8-dione] which results in increased abundance of quinone (PMID 21910479)
